Type: protein
Organism: Homo sapiens

Targets:
- [this protein] up-regulates the activity of Cullin 3-RBX1-Skp1 (complex) by binding. PMID 23453970, PMID 23387299
- [this protein] destabilizes WNK1 by binding. PMID 23387299
- [this protein] destabilizes WNK4 by binding. PMID 23453970

Regulator: KLHL3
Identifier: Q9UH77
Protein name: Kelch-like protein 3